APE1 (SGD:S000001586)
Organism: Saccharomyces cerevisiae S288C
Type: Gene Ontology causal activity model

Annotated activities:
- APE1 has metalloaminopeptidase activity [PMID 3882418]
- APE1 acts in cytoplasm to vacuole targeting by the Cvt pathway [PMID 18725539]
- APE1 has zinc ion binding [PMID 30358795]
Other statements:
- APE1 (located in cytoplasm) [PMID 22842922]
- APE1 (located in fungal-type vacuole) [PMID 1400574]
- APE1 (part of Cvt complex) [PMID 9412464]